Organism: Homo sapiens

Regulation collected from pathway and interaction resources:
- RNF8 (E3 ubiquitin-protein ligase RNF8) activates [this gene product] [SIGNOR; PMID 22101936]
- Signalling regulators without a cited paper, each acts on [this gene product]: CDK1 [PhosphoSite, iPTMnet]
- ZNF143 (Zinc finger protein 143) induces transcription of [this gene product] [ExTRI, NTNU.Curated; PMID 1386897, 16648583, 19823669, 23870664, 8566747, 9566870]
- Phosphorylation at Thr201 by CDK1 [PhosphoSite]
- Binding partners, no direction known: CTC1 [DIP, HINT; PMID 22763445, 25172512]; STN1 [DIP, HINT; PMID 22763445, 25172512]; TERT [DIP, HINT, HPRD; PMID 17237767, 25172512]

Intercellular roles and location: intracellular

Target: TPP1
Identifier: O14773
Protein name: Tripeptidyl-peptidase 1